Relations of Homo sapiens CENPC in Comparative Toxicogenomics Database, through Pathway Commons

CENPC is affected by (-)-demecolcine [PMID 23649840]; 17beta-estradiol [PMID 31614463]; Arsenic Trioxide [PMID 20458559]; FR900359 [PMID 37730182]; Vincristine [PMID 23649840]; aflatoxin B1 [PMID 27153756]; aristolochic acid A [PMID 33212167]; benzo[a]pyrene diol epoxide I [PMID 20382639]; bortezomib [PMID 20977926]; caffeine [PMID 35688186]; cisplatin [PMID 27392435]; clorgyline [PMID 19691856]; copper(II) sulfate [PMID 19549813]; coumarin [PMID 35688186]; cyclosporin A [PMID 25562108]; dicrotophos [PMID 28302478]; doxorubicin [PMID 29803840]; formaldehyde [PMID 20655997]; leflunomide [PMID 28988120]; methyl methanesulfonate [PMID 23649840]; perfluorooctane-1-sulfonic acid [PMID 27153767]; potassium chromate [PMID 22714537]; quercetin [PMID 21632981]; sunitinib [PMID 31533062]; valproic acid [PMID 23179753, 24383497, 25979313, 27188386, 29154799].